Organism: Homo sapiens
Source: DisGeNet, disease

Members (17):
ABCD4, ADAMTSL2, AGXT2, CES1, DHFR, DIO1, ITPA, LDHB, LEPR, MMUT, MYO5B, PLA2G4A, PLA2G7, SELENBP1, SERPINA7, SLC2A1, TPI1

Category: Inborn Errors of Metabolism